POGK: innate immunity interactions
Curated in InnateDB. Organism: Homo sapiens.

- APP interacts with POGK (physical association). protein array, PMID 21832049